Reaction: Ceramide + ATP = ADP + an N-acylsphing-4-enine 1-phosphate
Not balanced or not checked.
Compounds:
- Ceramide (MNXM1105911; seedM:cpd00167), C19H36NO3*, charge 0, SMILES [*]C(=O)N[C@@H](CO)[C@H](O)/C=C/CCCCCCCCCCCCC
- ATP (MNXM3; chebi:30616), C10H12N5O13P3, charge -4, SMILES NC1=NC=NC2=C1N=CN2[C@@H]1O[C@H](COP(=O)([O-])OP(=O)([O-])OP(=O)([O-])[O-])[C@@H](O)[C@H]1O
- ADP (MNXM40333; chebi:456216), C10H12N5O10P2, charge -3, SMILES NC1=NC=NC2=C1N=CN2[C@@H]1O[C@H](COP(=O)([O-])OP(=O)([O-])[O-])[C@@H](O)[C@H]1O
- an N-acylsphing-4-enine 1-phosphate (MNXM741442; chebi:57674), C19H35NO6P*, charge -2, SMILES [*]C(=O)N[C@@H](COP(=O)([O-])[O-])[C@H](O)/C=C/CCCCCCCCCCCCC

The same reaction in each source database:
- ModelSEED: ATP + Ceramide = ADP + H+ + Ceramide phosphate

Names: ATP:ceramide 1-phosphotransferase; R01495; ceramide kinase
EC numbers: 2.7.1.138 (ceramide kinase)
Source identifiers: ModelSEED rxn01087
MetaNetX MNXR192641
